MNXR201641: reaction in the MetaNetX namespace

Reaction: GTP + NAD(+) = H(+) + nicotinamide + N(2)-(ADP-D-ribosyl)-GTP
Mass and charge balanced.

The same reaction in each source database:
- Rhea 71887: GTP + NAD(+) = N(2)-(ADP-D-ribosyl)-GTP + nicotinamide + H(+)
